Organism: Homo sapiens
Source: miRTarBase
Content: experimentally tested microRNA to target interactions; genes are those of the organism named

Repressed targets with strong evidence (4):
- PHLPP2 (PH domain and leucine rich repeat protein phosphatase 2): Flow, Luciferase reporter assay, qRT-PCR, Western blot; PMID 25849943
- INPP4A (inositol polyphosphate-4-phosphatase type I A): Flow, Luciferase reporter assay, qRT-PCR, Western blot; PMID 25849943
- PHLPP1 (PH domain and leucine rich repeat protein phosphatase 1): Flow, Luciferase reporter assay, qRT-PCR, Western blot; PMID 25849943
- INPP5J (inositol polyphosphate-5-phosphatase J): Flow, Luciferase reporter assay, qRT-PCR, Western blot; PMID 25849943

Weak evidence from CLASH, PMID 23622248 (1):
- SLC22A23 (solute carrier family 22 member 23)

Weak evidence from HITS-CLIP, PMID 19536157 (6):
FADS3, PRX, VCAM1, ULK2, ENPP5, LY6K

Weak evidence from HITS-CLIP, PMID 23313552 (3):
CREB3L2 ZNF594 ARL6IP1

Weak evidence from HITS-CLIP, PMID 23824327 (9):
DSTYK, ETFDH, GALNT10, KLHL25, KPNA5, SACK1F, SLC30A3, THBD, TMEM109

Weak evidence from HITS-CLIP, PMID 24906430 (1):
ERBB2

Weak evidence from PAR-CLIP, HITS-CLIP, PMID 21572407 (1):
- HOXA11 (homeobox A11)

Weak evidence from PAR-CLIP, PMID 20371350 (2):
- CDCA8 (cell division cycle associated 8)
- VAV3 (vav guanine nucleotide exchange factor 3)

Weak evidence from PAR-CLIP, PMID 21572407 (1):
- AURKA (aurora kinase A)

Weak evidence from PAR-CLIP, PMID 22012620 (2):
MYO3A, RAB15

Weak evidence from PAR-CLIP, PMID 22100165 (2):
- LAPTM5 (lysosomal protein transmembrane 5)
- ABI2 (abl interactor 2)

Weak evidence from PAR-CLIP, PMID 22291592 (2):
KMT2A ATG7

Weak evidence from PAR-CLIP, PMID 23592263 (14):
- WEE1 (WEE1 G2 checkpoint kinase)
- YWHAZ (tyrosine 3-monooxygenase/tryptophan 5-monooxygenase activation protein zeta)
- TNRC6A (trinucleotide repeat containing adaptor 6A)
- CYP4A11 (cytochrome P450 family 4 subfamily A member 11)
- CYP4A22 (cytochrome P450 family 4 subfamily A member 22)
- GRINA (glutamate ionotropic receptor NMDA type subunit associated protein 1)
- NRF1 (nuclear respiratory factor 1)
- QRSL1 (glutaminyl-tRNA amidotransferase subunit QRSL1)
- RAPGEF1 (Rap guanine nucleotide exchange factor 1)
- CTDSPL2 (CTD small phosphatase like 2)
- RMI1 (RecQ mediated genome instability 1)
- RPL36 (ribosomal protein L36)
- SUPT16H (SPT16 homolog, facilitates chromatin remodeling subunit)
- CCDC9B (coiled-coil domain containing 9B)

Weak evidence from PAR-CLIP, PMID 24398324 (1):
SLC2A4RG

Weak evidence from PAR-CLIP, PMID 26701625 (13):
TTYH3, CHERP, LIMK1, CASKIN2, TRPV2, ZBTB46, DMTN, CHCHD10, INAFM1, SEC16A, RTL10, MYH14, MCL1

Weak evidence from PAR-CLIP, PMID 27292025 (2):
- COMT (catechol-O-methyltransferase)
- TPRA1 (transmembrane protein adipocyte associated 1)

microRNA: hsa-miR-3127-5p
